Organism: Nostoc punctiforme (strain ATCC 29133 / PCC 73102)

Member: 1,4-dihydroxy-2-naphthoyl-CoA hydrolase, gene Npun_F6457, UniProt B2IZ83, EC 3.1.2.28
  1,4-dihydroxy-2-naphthoyl-CoA + H2O = 1,4-dihydroxy-2-naphthoate + CoA + H(+) [RHEA:26309]
  Function: Catalyzes the hydrolysis of 1,4-dihydroxy-2-naphthoyl-CoA (DHNA-CoA) to 1,4-dihydroxy-2-naphthoate (DHNA), a reaction involved in phylloquinone (vitamin K1) biosynthesis.
  Evidence for the pathway: by sequence model
Member: 2-phytyl-1,4-naphtoquinone methyltransferase, gene menG (Npun_R4434), UniProt B2IUM7, EC 2.1.1.329
  demethylphylloquinol + S-adenosyl-L-methionine = phylloquinol + S-adenosyl-L-homocysteine + H(+) [RHEA:40551]
  Function: Methyltransferase required for the conversion of 2-phytyl-1,4-beta-naphthoquinol to phylloquinol.
  Evidence for the pathway: by sequence model

Pathway: phylloquinone biosynthesis (cofactor biosynthesis) in Nostoc punctiforme (strain ATCC 29133 / PCC 73102).
